Malonyl-CoA biosynthesis in Vibrio cholerae serotype O1 (strain M66-2)

Class: Lipid metabolism

Sub-pathway: malonyl-CoA from acetyl-CoA
Step 1 of 1: Acetyl-coenzyme A carboxylase carboxyl transferase subunit alpha, gene accA (VCM66_2167), UniProt C3LPP8, EC 2.1.3.15
  N(6)-carboxybiotinyl-L-lysyl-[protein] + acetyl-CoA = N(6)-biotinyl-L-lysyl-[protein] + malonyl-CoA [RHEA:54728]
  Location: Cytoplasm
  Evidence for the pathway: by sequence model
